MNXR174002: 2-keto-4-pentenoate (vinylpyruvate)hydratase

Reaction: 2-keto-4-pentenoate (MNXM1364413) + H2O (WATER) = (S)-4-hydroxy-2-oxopentanoate (MNXM1364820)
Mass and charge balanced.
Compounds:
- 2-keto-4-pentenoate (MNXM1364413; seedM:cpd27712), C5H5O3, charge -1, SMILES C=CCC(=O)C(=O)[O-]
- H2O (WATER; mnx:WATER), H2O, charge 0, SMILES [H]O[H]
- (S)-4-hydroxy-2-oxopentanoate (MNXM1364820; chebi:73143), C5H7O4, charge -1, SMILES C[C@H](O)CC(=O)C(=O)[O-]
EC numbers: 4.2.1.80 (2-oxopent-4-enoate hydratase)

The same reaction in each source database:
- ModelSEED rxn17400 (2-keto-4-pentenoate (vinylpyruvate)hydratase; 2-OXOPENT-4-ENOATE-HYDRATASE-RXN.c; 2-keto-4-pentenoate hydratase; 2-oxopent-4-enoate hydratase; 4-hydroxy-2-oxopentanoate hydro-lyase; 4-hydroxy-2-oxopentanoate hydro-lyase (2-oxopent-4-enoate-forming); OEH): H2O + 2-keto-4-pentenoate = 4-Hydroxy-2-oxovalerate
